# MT-ND4L
Type: protein
Organism: Homo sapiens
Identifier: P03901
Protein name: NADH-ubiquinone oxidoreductase chain 4L

Curated causal relations that act on it:
Non-structural protein 10 (Replicase polyprotein 1ab, Severe acute respiratory syndrome-related coronavirus) down-regulates the activity of MT-ND4L by binding.
  Evidence (PMID 16157265; Homo sapiens, lung fibroblast): This result suggests that the nsp10 protein could affect the activities of NADH and cytochrome oxidase II via a direct interaction while being involved in viral replication.